Mechanism of histone modifications in regulating enzalutamide sensitivity in advanced prostate cancer
The mechanism of histone modifications in regulating enzalutamide sensitivity in advanced prostate cancer. Zhite Zhao, et al. Int J Biol Sci. 2025;21(6). PMC12035886, F1

Histone methylation and acetylation participate in the AR signaling pathway to regulate enzalutamide resistance

Text mining of the figure suggests these Homo sapiens genes: KDM7A, DOT1L, AR, NXTAR, HOXB13
